Possible Homo sapiens genes, matched automatically to the figure's text: CD36, SLC1A5, MTOR, MYC, FAS, ACLY, GLS2, PC, CS, FH

Caption: The ovals represent genes. The red ovals highlight the two master regulators of metabolism—AMPK and HIF-1. The green ovals represent oncogenes and the downstream target genes of AMPK and HIF-1. The orange ovals represent enzyme genes. The yellow rectangles represent metabolites. The black arrows represent excitatory regulatory links, and the black bar-headed arrows represent inhibitory regulatory links. The purple solid lines represent the chemical reactions involved in the metabolic pathways. The purple dotted lines represent the transportation of metabolites
Paper: Computational modeling of cancer cell metabolism along the catabolic-anabolic axes. Javier Villela-Castrejon, et al. NPJ Syst Biol Appl. 2025;11(NA). PMC12065808, F1
Pathway figure: Comprehensive network featuring genetic regulation and glucose, fatty acid, and glutamine metabolism in cancer
